Possible Homo sapiens genes, matched automatically to the figure's text: DDX60, DDX24, DHX9, DHX33, DHX15, TLR3, DHX36, TLR9, DDX21, MAVS, DDX41, TRIM21, BTK, FADD, IRF7, IRF3, DDX46, MYD88

Caption: Roles of DEAD/DEAH box helicases in innate immune signaling pathways. Note that the signaling pathways have been simplified to place the focus on DEAD/DEAH-box proteins and their immediate interaction with other proteins. For that reason, many signaling proteins were omitted and some differences between different pathways were not considered. MyD88 signaling utilizes a very distinctive pathway that is not shown in the figure. Instead, MyD88 was connected to other pathways because it also results in activation of IRF7 and NF-κB.
Paper: Diverse Roles of DEAD/DEAH-Box Helicases in Innate Immunity and Diseases. Vanja Perčulija, et al. Helicases from All Domains of Life. 2019 :141-171. PMC7158350, Figure 9.1
Pathway figure: Roles of DEAD/DEAH box helicases in innate immune signaling pathways
